5-formyl-2-furoate (cpd24181) in ModelSEED biochemistry

formula C6H3O4, charge -1, mass 140.0; SMILES O=Cc1ccc(C(=O)[O-])o1; InChIKey SHNRXUWGUKDPMA-UHFFFAOYSA-M

Synonyms: 2-carboxy-5-formylfuran; 2-carboxy-5-formyluran; 2-carboxylato-5-formylfuran; 5-Formyl-2-furancarboxylate; 5-formyl-2-furancarboxylate; 5-formyl-2-furancarboxylic acid; 5-formyl-2-furoic acid; 5-formylfuran-2-carboxylate

KEGG C20449; MetaCyc CPD-14104; ChEBI 83387

Formed in:
- O2 + 5-hydroxymethylfurfural-2-furoate => H2O2 + 5-formyl-2-furoate (rxn23376)
- 2-carboxy-5-(dihydroxymethyl)furan => H2O + 5-formyl-2-furoate (rxn44527)
- O2 + 5-(dihydroxymethyl)furan-2-carbaldehyde => H2O2 + H+ + 5-formyl-2-furoate (rxn47191)
Consumed in:
- H2O + O2 + 5-formyl-2-furoate => H2O2 + H+ + 2,5-furan dicarboxylate (rxn23377)